MNXR152850: Arabinose modified core oligosaccharide lipid A transport via vector (periplasm to extracellular)

Reaction: 4-Amino-4-deoxy-L-arabinose modified core oligosaccharide lipid A (MNXM735042) [side 1] = 4-Amino-4-deoxy-L-arabinose modified core oligosaccharide lipid A (MNXM735042) [side 2]
Mass and charge balanced. Transport between compartments.
Compounds:
- 4-Amino-4-deoxy-L-arabinose modified core oligosaccharide lipid A (MNXM735042; biggM:acolipa), C181H317N3O103P4, charge -6, SMILES CCCCCCCCCCCCCC(=O)OC(CCCCCCCCCCC)CC(=O)OC1C(NC(=O)CC(CCCCCCCCCCC)OC(=O)CCCCCCCCCCC)C(OCC2OC(OP(=O)([O-])O)C(NC(=O)CC(O)CCCCCCCCCCC)C(OC(=O)CC(O)CCCCCCCCCCC)C2O)OC(COC2(C(=O)[O-])CC(OC3(C(=O)[O-])CC(OC4(C(=O)[O-])CC(O)C(O)C(C(O)CO)O4)C(OC4OC(C)C(O)C(O)C4O)C(C(O)CO)O3)C(OC3OC(C(O)CO)C(OP(=O)([O-])O)C(OC4OC(C(O)COC5OC(C(O)CO)C(O)C(O)C5O)C(OP(=O)([O-])O)C(OC5OC(COC6OC(CO)C(O)C(O)C6O)C(O)C(OC6OC(CO)C(O)C(O)C6OC6OC(COC7OC(C(O)CO)C(O)C(O)C7O)C(O)C(O)C6O)C5O)C4O)C3O)C(C(O)CO)O2)C1OP(=O)([O-])OC1OCC([NH3+])C(O)C1O

The same reaction in each source database:
- BiGG ACOLIPAtex (Arabinose modified core oligosaccharide lipid A transport via vector (periplasm to extracellular)): 4-Amino-4-deoxy-L-arabinose modified core oligosaccharide lipid A [extracellular] = 4-Amino-4-deoxy-L-arabinose modified core oligosaccharide lipid A [periplasm]
- BiGG EX_acolipa_e (4-Amino-4-deoxy-L-arabinose modified core oligosaccharide lipid A exchange): 4-Amino-4-deoxy-L-arabinose modified core oligosaccharide lipid A [model boundary] = 4-Amino-4-deoxy-L-arabinose modified core oligosaccharide lipid A [extracellular]
